Spinal cord
Organism: Homo sapiens
Source: UniProt tissue, tissue

Members (294):
1. ABCB10, ABCB9, ACP4, ADAP2, AGMAT, AKR1C3, ALDH9A1, ALOX15B, ANKK1, AP2A1, APBA1, APOL2, APOL3, APOL4, APOL6, ARAP1, ARAP2, ASIC3, ATP5F1A, ATXN2, B3GAT2, BAALC, BACE2, BCL2L12, BCL2L2, BEST3, BEST4, BIVM, BSCL2, C1GALT1C1, CA11, CADPS, CADPS2, CALCA, CALCB, CCL8, CCR10, CD200R1, CDH13, CDK18, CFAP276, CHMP2B, CHST2, CHST6, CHST7, CHST8, CHST9, CLDND1, CLUAP1, CNTN4
2. CNTN5, CNTN6, COL21A1, CREG2, CSMD3, CST9, CWF19L1, CXCR4, DAO, DAOA, DBR1, DDO, DDX1, DHCR24, DHRS3, DHRS9, DKK3, DLG5, DNAJB2, DNAJC6, DNER, DOK6, DPP10, DPYSL3, DSTYK, DUSP23, ECEL1, EFNB1, EMILIN2, ENC1, EPHA5, ESRRG, F2RL3, FAM110A, FAM110B, FAM110C, FLNB, FLNC, FOLH1, FRRS1L, FSD1, FZD10, GABBR2, GAL3ST3, GAL3ST4, GALNT6, GALNT9, GARS1, GDAP1, GFPT2
3. GJC3, GLDN, GLYATL2, GPR151, GPR37, GPR75, GPR83, GPR85, GPRASP1, GPRC5A, GPRC5B, GPRC5C, GPRIN1, HDGFL3, HILPDA, HOXB5, HPSE2, HS3ST5, HSD17B6, HSD17B7, HSDL1, IGFL1, IL17B, IL18RAP, IL25, INMT, ISLR, ITM2C, ITPK1, ITSN1, KCNAB2, KCNAB3, KCNE5, KCNK1, KCNK10, KCNK18, KCNMB4, KCNQ2, KCNT1, KIFBP, KISS1R, KLHL24, KLHL5, KLK7, KLK9, LANCL1, LGR4, LGR5, LHX5, LMBR1L
4. LRRC3, LSAMP, MAP6, MAPK10, MBP, MIB1, MOB1A, MOXD1, MSRB2, NAIP, NAV2, NBPF11, NCALD, NCDN, NCOA7, NFIL3, NHLRC1, NLGN3, NLRP2, NLRP5, NMUR1, NMUR2, NPB, NPHP1, NRG1, NTN3, NTRK2, NUPR1, OCIAD1, OLR1, P2RY12, P2RY13, PAQR6, PAQR8, PATE4, PDE8B, PDK3, PEAR1, PLCH1, PLEC, PLEKHA1, PNOC, POMGNT1, PORCN, POU4F1, PRMT2, PROM2, PRRG1, PRUNE2, PRX
5. PTGDR2, PTH2, PTPRN2, RAB6C, RAP1GAP, RASAL1, RASGEF1A, RBM11, RHPN2, RNF170, RNF220, ROGDI, RSPH14, RSPO1, RSRC1, RWDD3, RXFP3, SATB2, SBF2, SCAMP5, SCN11A, SCN4B, SELENOW, SEMA7A, SERF1A, SH3TC2, SHC3, SHROOM4, SIGLEC10, SIGLEC12, SIPA1, SKOR2, SLC17A6, SLC17A8, SLC22A2, SLC22A3, SLC22A4, SLC22A7, SLC25A27, SLC29A4, SLC38A8, SLC4A4, SLC5A7, SLC6A5, SLC9A9, SLITRK2, SLITRK5, SMAP1, SMN1, SORL1
6. SORT1, SPAG16, SPAST, SPTBN5, SSX2IP, STH, STMN1, STXBP1, SULT1C4, SULT4A1, TBC1D23, TDP1, TMCC3, TMEFF2, TMEM67, TMEM9, TMPRSS5, TNFAIP8, TNFRSF6B, TNKS2, TOR1A, TP53, TRAK1, TRAPPC6B, TREM1, TREM2, TRPM3, TTBK1, TTLL7, TULP3, UBE2V1, UGP2, ULK3, UNC45A, UNC80, UPF3A, UPF3B, UQCRC1, VAV3, ZACN, ZC4H2, ZDHHC17, ZFYVE26, ZNF169